Relations of Homo sapiens SLC7A4 in Comparative Toxicogenomics Database, through Pathway Commons
Pathway Commons computed the links between genes from records about chemicals. Many just mean that two genes share a chemical or a treatment in the cited papers.

SLC7A4 has its expression controlled by TGFB1 [PMID 30165855].
SLC7A4 is affected by 17beta-estradiol [PMID 18191855, 30165855]; 2,2',5,5'-tetrachlorobiphenyl [PMID 21703328]; FR900359 [PMID 37730182]; Lactic Acid [PMID 30851411]; Resveratrol [PMID 23557933]; aflatoxin B1 [PMID 30157460]; aristolochic acid A [PMID 33212167]; benzo[a]pyrene [PMID 27901495]; cadmium dichloride [PMID 12160620]; lead(0) [PMID 28903495]; mifepristone [PMID 17584828]; progesterone [PMID 21540246]; triclosan [PMID 30510588]; valproic acid [PMID 29154799].